Organism: Clostridium botulinum (strain Hall / ATCC 3502 / NCTC 13319 / Type A)

Sub-pathway: deamido-NAD(+) from nicotinate D-ribonucleotide
Step 1 of 1: Probable nicotinate-nucleotide adenylyltransferase, gene nadD (CBO2984), UniProt A5I664, EC 2.7.7.18
  nicotinate beta-D-ribonucleotide + ATP + H(+) = deamido-NAD(+) + diphosphate [RHEA:22860]
  Function: Catalyzes the reversible adenylation of nicotinate mononucleotide (NaMN) to nicotinic acid adenine dinucleotide (NaAD).
  Evidence for the pathway: by sequence model

Pathway: NAD(+) biosynthesis (cofactor biosynthesis) in Clostridium botulinum (strain Hall / ATCC 3502 / NCTC 13319 / Type A).
